Pathway figure: PARP in DNA Repair, Induced Damage, and Tumor Cells
Paper: The ups and downs of DNA repair biomarkers for PARP inhibitor therapies. XiaoZhe Wang, et al. Am J Cancer Res. 2011;1(3):301-327. PMC3180060, Figure 1

Caption: PARP in DNA Repair, Induced Damage, and Tumor Cells. PARP plays an important role in BER pathway. Tumors with HR or DDR defects are more dependent on PARP and BER to maintain genome integrity. Chemotherapy induces DNA damages, lack of repair results in cancer cell death, while PARP inhibition leads to an increased SSBs and will eventually lead to DSBs via replication forks collapse. Synthetic lethal association between PARP inhibition and HR, DDR deficiencies to selectively kill tumor cells provides rational of clinical development of PARP inhibitors.
